Reaction: GDP (MNXM1103285) + Ley glycolipid (MNXM1104479) = Type IIH glycolipid (MNXM1104481) + GDP-L-fucose (MNXM1364175)
Not balanced or not checked.
Compounds:
- GDP (MNXM1103285; chebi:58189), C10H12N5O11P2, charge -3, SMILES NC1=NC2=C(N=CN2[C@@H]2O[C@H](COP(=O)([O-])OP(=O)([O-])[O-])[C@@H](O)[C@H]2O)C(=O)N1
- Ley glycolipid (MNXM1104479; biggM:fucfuc12gal14acglcgalgluside_hs), C57H99N2O31*, charge 0, SMILES [*]C(=O)N[C@@H](CO[C@@H]1O[C@H](CO)[C@@H](O[C@@H]2O[C@H](CO)[C@H](O)[C@H](O[C@@H]3O[C@H](CO)[C@@H](O[C@@H]4O[C@H](CO)[C@H](O)[C@H](O)[C@H]4O[C@@H]4O[C@@H](C)[C@@H](O)[C@@H](O)[C@@H]4O)[C@H](O[C@@H]4O[C@@H](C)[C@@H](O)[C@@H](O)[C@@H]4O)[C@H]3NC(C)=O)[C@H]2O)[C@H](O)[C@H]1O)[C@H](O)/C=C/CCCCCCCCCCCCC
- Type IIH glycolipid (MNXM1104481; biggM:fuc12gal14acglcgalgluside_hs), C51H89N2O27*, charge 0, SMILES [*]C(=O)N[C@@H](CO[C@@H]1O[C@H](CO)[C@@H](O[C@@H]2O[C@H](CO)[C@H](O)[C@H](O[C@@H]3O[C@H](CO)[C@@H](O[C@@H]4O[C@H](CO)[C@H](O)[C@H](O)[C@H]4O[C@@H]4O[C@@H](C)[C@@H](O)[C@@H](O)[C@@H]4O)[C@H](O)[C@H]3NC(C)=O)[C@H]2O)[C@H](O)[C@H]1O)[C@H](O)/C=C/CCCCCCCCCCCCC
- GDP-L-fucose (MNXM1364175; chebi:17009), C16H25N5O15P2, charge 0, SMILES C[C@@H]1OC(OP(=O)(O)OP(=O)(O)OC[C@H]2O[C@@H](N3C=NC4=C3N=C(N)NC4=O)[C@H](O)[C@@H]2O)[C@@H](O)[C@H](O)[C@@H]1O

The same reaction in each source database:
- BiGG: GDP C10H12N5O11P2 + H+ + Ley glycolipid = Type IIH glycolipid + GDP-L-fucose

Names: Alpha-(1,3)-fucosyltransferase

Source identifiers: BiGG FUT93g
MetaNetX MNXR99751
